Kinetic measurements of one enzymatic reaction
SARS-CoV-2: RNA-directed RNA polymerase (EC 2.7.7.48), rep (P0DTD1). Source: Remdesivir is a direct-acting antiviral that inhibits RNA-dependent RNA polymerase from severe acute respiratory syndrome coronavirus 2 with high potency (PMID 32284326).
  - forward direction; rate law Michaelis-Menten; recombinant; pH 8, 30 °C; concentration(2'-C-Methyl-adenosine triphosphate) 0 to 0.0001 M, Vmax/Km(2'-C-Methyl-adenosine triphosphate) 0.13 ± 0.007, concentration(unknown compound) 1e-07 M, Km(2'-C-Methyl-adenosine triphosphate) 6.4e-06 ± 3.7e-07 M, Vmax 0.84 ± 0.013

Reaction: RNA + 2'-C-Methyl-adenosine triphosphate <-> Diphosphate + RNA (SABIO-RK)